Pathway figure: PRR signalling pathways
Paper: Pattern recognition receptors in fungal immunity. Emmanuel C. Patin, et al. Semin Cell Dev Biol. 2019 May;89:24-33. PMC6461132, F1
Possible Homo sapiens genes, matched automatically to the figure's text: SYK, NOD2, NOD1, IRAK1, PLCG2, RP2, NLRP3, TAB1, TRAF3, BCL10, IRF3

Caption: PRR signalling pathways. (A) Following TLR-mediated ligand recognition, MyD88 is recruited to the TLR and a signalling cascade involving IRAK-4, IRAK-1/2, TRAF6, TGF-β-activated kinase 1 (TAK-1), TAK1-binding protein 1 (), TAB2, TAB3 complex and IκB kinase (IKK)-β is initiated. IKK-β phosphorylates the NFκB inhibitory protein, IκBa, causing its degradation thereby facilitating NFκB nuclear translocation and transcription of proinflammatory cytokines. TLR3, 4, 7, 9, 10 and 13 signal in endosomes via the TRIF-dependent pathway. Ligand-induced TLR activation initiates a TRIF, TRAF3, TBK1 and IRF-3 cascade. Alternatively, TRIF can activate a TRAF6, RIP1, TRADD, TAK-1, NFκB pathway. (B) CLRs signal either by associating with the ITAM-containing FcRγ signalling chain (Dectin-2, Mincle, Mcl) or through a hemITAM in its cytoplasmic tail (Dectin-1). Following ligand recognition, the hemITAM/ITAM are phosphorylated and Syk is recruited. A signalling cascade involving PLCγ, PKCδ and a Card9/Bcl10/Malt1 complex is then initiated. This leads to IKKβ-mediated degradation of IκB to induce nuclear translocation of NFκB (p50, p65). MAPK pathways (ERK, p38 and Jnk) are also activated downstream of PLCγ to induce subsequent AP-1 activation. (C) NLRP3 inflammasome is activated via a CLR-Syk pathway. NLRP3 recruits ASC and pro-Caspase-1 to form an inflammasome complex. This leads to caspase-1 activation and Caspase-1-mediated cleavage of pro-IL-1β into functional IL-1β. Additionally, non-inflammasome forming NLRs such as NOD1 and NOD2 signal via RIP2 to activate the NEMO-IKBα-IKKβ complex to induce p50, p65, IκB and subsequent NFκB activation. In addition, a CARD9-MAPK pathway (ERK, p38 and Jnk) is activated resulting in subsequent AP-1 activation. (D) MDA5 activation by viral RNA, signals through IPS-1 to activate IRF3 and TBK-1, which in turn activates NFκB to induce IFN-β. Whether this occurs in response to fungal pathogens remains to be determined.
